RHOB (ras homolog gene family, member B)
Signalling relations curated in SPIKE. Organism: Homo sapiens.

Member of: Rho GTPases (family)
Upstream: MIR223 inhibits (-) RHOB. Luciferase activity assay [Sun 2010, PMID 19850724]
Upstream: CSNK1A1 inhibits (-) RHOB by phosphorylation [Tillement 2008, PMID 18590726]
Interacts with: ARHGDIA (Y2H) [PMID 19637314]; CASP10 (Y2H) [PMID 19637314]; NEK2 (Y2H) [PMID 19637314]; INSR [PMID 14722096]; NME2 (Y2H) [PMID 19637314]; PTPN1 [PMID 14722096]; TNFAIP1 (Y2H) [PMID 19637314]; PRAF2 (Y2H) [PMID 19637314]; SERTAD1 (Y2H) [PMID 19637314]; MAP1A (Y2H) [PMID 19637314]; FBN1 (Y2H) [PMID 19637314]; NQO2 (Y2H) [PMID 19637314]; KCTD10 (Y2H) [PMID 19637314]; FBXO42 (Y2H) [PMID 19637314]